# Htr2c
Organism: Mus musculus
Protein name: 5-hydroxytryptamine receptor 2C

Receptors in cell-cell communication lists:
1. Lin7c (Protein lin-7 homolog C): listed by Baccin 2020, OmniPath ligrecextra; most lists have ligand and receptor the other way round; membrane ligand; curators' verdict: not expressed; PMID 28298427, 12006486